# Violaxanthin <=> 9-cis-Violaxanthin
KEGG reaction R06950

## Equation
Violaxanthin <=> 9-cis-Violaxanthin

## Compounds
Violaxanthin (C08614, C40H56O4)
9-cis-Violaxanthin (C13433, C40H56O4)

## Substrate-product pairs
Violaxanthin / 9-cis-Violaxanthin (RC01640)

## Pathways
Carotenoid biosynthesis (map00906)
Metabolic pathways (map01100)
Biosynthesis of secondary metabolites (map01110)
